Automatic matches of the figure's words to Homo sapiens gene names (unchecked): CGAS, IRF3, TBK1

Caption: Nucleic acid sensors. RIG‐I and MDA5 have two CARD domains at the N‐terminus and a helicase domain at the center. Both RIG‐I and MDA5 bind viral RNAs bearing 5’‐triphosphate or 5’‐diphosphate distinct from the mammalian RNA with 5’ cap structure. After viral RNA recognition, RIG‐I and MDA5 interact with IPS‐1 (MAVS) through CARD‐CARD interactions. IPS‐1 (MAVS) is localized on the mitochondrial outer membrane. Aggregated IPS‐1 (MAVS) activates TBK1 and IKKi (IKKε) through TRAFs, leading to induction of type I IFN via phosphorylation of IRF‐3/7. cGAS binds dsDNA and produces a second messenger, cGAMP, from ATP and GTP. cGAMP binds to STING localized on the ER membrane and induces type I IFN production via the TBK1/IRF‐3 pathway. CARD, caspase‐recruitment domain; cGAMP, cyclic GMP‐AMP; cGAS, cyclic GMP‐AMP synthase; ER, endoplasmic reticulum; IKKi, inducible inhibitor of NF‐κB (IκB) kinase; IPS‐1, IFN‐β promoter stimulator 1; IRF, IFN regulatory factor; MDA5, melanoma differentiation‐associated gene 5; RIG‐I, retinoic acid‐inducible gene I; STING, stimulator of IFN genes; TBK1, TRAF‐associated NF‐κB activator (TANK)‐binding kinase 1; TRAF, TNF receptor‐associated factor
Paper: Innate immunity in allergy. Kazuhiko Maeda, et al. Allergy. 2019 Sep;74(9):1660-1674. PMC6790574, F3
Pathway figure: Nucleic acid sensors
